acyl-CoA thioesteraes 11
KEGG ortholog K12417
Symbol: ACOT11
EC: 3.1.2.-

[Functional classification]
* KEGG Orthology (KO) > Brite Hierarchies > Protein families: metabolism > Lipid biosynthesis proteins
* Lipid biosynthesis proteins > Fatty acid synthase > Component type

[Genes in model organisms]
* Homo sapiens (human): ACOT11
* Mus musculus (house mouse): Acot11
* Rattus norvegicus (rat): Acot11
* Danio rerio (zebrafish): acot11a

[References]
* Adams SH et al. BFIT, a unique acyl-CoA thioesterase induced in thermogenic brown adipose tissue: cloning, organization of the human gene and assessment of a potential link to obesity. Biochem J 360:135-42 (2001) doi:10.1042/bj3600135
